Reaction class: C1c-C5a:C1b+*-*+O5a:C1a+C1y-C1a+C1y
KEGG reaction class RC00774 (atom-type changes at the reaction centre, the different atoms and the matched atoms)

## Substrate-product pairs
  Cholesterol / Pregnenolone

## Reactions
  Cholesterol + 3 Oxygen + 6 H+ + 6 Reduced adrenal ferredoxin <=> 4-Methylpentanal + Pregnenolone + 4 H2O + 6 Oxidized adrenal ferredoxin (R02724)
